4-hydroxyacetophenone
Rattus norvegicus, Comparative Toxicogenomics Database, MeSH C031335

4-hydroxyacetophenone binds to protein:
- Adk, Aldh1a1, Gsta2, Pygl (PMID 15236443)
